CCDC157 (Homo sapiens): relations recorded in Comparative Toxicogenomics Database

CCDC157 is affected by N(alpha)-methyl-L-tryptophan [PMID 31054353]; cisplatin [PMID 27392435]; cyclosporin A [PMID 27989131]; leflunomide [PMID 28988120]; rotenone [PMID 29955902]; sunitinib [PMID 31533062]; trichostatin A [PMID 28542535].